MNXR114703: ATP:validone 7-phosphotransferase

Reaction: validone (MNXM13248) + ATP (MNXM3) = H(+) (MNXM1) + ADP (MNXM40333) + validone 7-phosphate (MNXM9223)
Mass and charge balanced.
EC numbers: 2.7.1.214 (C7-cyclitol 7-kinase)

The same reaction in each source database:
- KEGG R11406 (ATP:validone 7-phosphotransferase): ATP + Validone <=> ADP + Validone 7-phosphate
- MetaCyc RXN-9145: validone + ATP => H+ + validone 7-phosphate + ADP
- Rhea 49424: validone + ATP = validone 7-phosphate + ADP + H(+)
- ModelSEED rxn25390 (RXN-9145.c): ATP + validone = ADP + H+ + validone-7-phosphate
